Proteasomal Pup-dependent pathway in Bifidobacterium animalis subsp. lactis (strain DSM 10140 / CCUG 37979 / JCM 10602 / LMG 18314 / NRRL B-41405 / UR1)

Class: Protein degradation

Member: Pup--protein ligase, gene pafA (Balat_0641), UniProt C6AHX4, EC 6.3.1.19
  ATP + [prokaryotic ubiquitin-like protein]-L-glutamate + [protein]-L-lysine = ADP + phosphate + N(6)-([prokaryotic ubiquitin-like protein]-gamma-L-glutamyl)-[protein]-L-lysine.
  Function: Catalyzes the covalent attachment of the prokaryotic ubiquitin-like protein modifier Pup to the proteasomal substrate proteins, thereby targeting them for proteasomal degradation. This tagging system is termed pupylation. The ligation reaction involves the side-chain carboxylate of the C-terminal glutamate of Pup and the side-chain amino group of a substrate lysine.
  Evidence for the pathway: by sequence model
